Curated chemical-gene interactions, Comparative Toxicogenomics Database (part 2 of 6)
Organism: Homo sapiens

- Acetylcysteine inhibits the reaction [the compound results in increased phosphorylation of AKT1 protein] (PMID 28065941)
- the compound inhibits the reaction [Camptothecin results in decreased phosphorylation of AKT1 protein] (PMID 36394428)
- Fulvestrant inhibits the reaction [the compound results in increased phosphorylation of AKT1 protein] (PMID 19956873)
- KRAS protein affects the reaction [the compound results in increased phosphorylation of AKT1 protein] (PMID 28065941)
- TSHR protein affects the reaction [the compound results in increased phosphorylation of AKT1 protein] (PMID 30543897)
- Wortmannin inhibits the reaction [the compound results in increased phosphorylation of AKT1 protein] (PMID 28065941)
- Asian ginseng inhibits the reaction [the compound results in increased expression of ALOX5 mRNA] (PMID 35818422)
- [the compound co-treated with Asian ginseng] results in increased expression of ALOX5 mRNA (PMID 35818422)
- [the compound results in increased abundance of mono-(2-ethylhexyl)phthalate] which results in decreased methylation of ALPK1 5' UTR (PMID 33872906)
- [the compound results in increased abundance of mono-(2-ethylhexyl)phthalate] which results in increased methylation of ALX4 gene (PMID 33872906)
- [the compound results in increased abundance of mono-(2-ethylhexyl)phthalate] which results in decreased methylation of AMDHD1 promoter (PMID 33872906)
- [the compound results in increased abundance of mono-(2-ethylhexyl)phthalate] which results in decreased methylation of ANAPC15 5' UTR (PMID 33872906)
- [the compound co-treated with Asian ginseng] results in decreased expression of APOL3 mRNA (PMID 35818422)
- the compound inhibits the reaction [Dihydrotestosterone binds to and results in increased activity of AR protein] (PMID 20943248)
- the compound inhibits the reaction [Dihydrotestosterone results in increased activity of AR protein] (PMID 19643168, 28571686)
- the compound metabolite inhibits the reaction [Dihydrotestosterone binds to and results in increased activity of AR protein] (PMID 20943248)
- Flutamide inhibits the reaction [the compound results in increased activity of AR protein] (PMID 19643168)
- [the compound results in increased abundance of mono-(2-ethylhexyl)phthalate] which results in increased methylation of ARHGAP24 gene (PMID 33872906)
- [the compound results in increased abundance of mono-(2-ethylhexyl)phthalate] which results in increased methylation of ARHGAP39 gene (PMID 33872906)
- [the compound results in increased abundance of mono-(2-ethylhexyl)phthalate] which results in decreased methylation of ARID5A promoter (PMID 33872906)
- [the compound results in increased abundance of mono-(2-ethylhexyl)phthalate] which results in increased methylation of ARMC7 gene (PMID 33872906)
- [the compound results in increased abundance of mono-(2-ethylhexyl)phthalate] which results in increased methylation of ARNT2 gene (PMID 33872906)
- [the compound results in increased abundance of mono-(2-ethylhexyl)phthalate] which results in increased methylation of ARRDC3-AS1 gene (PMID 33872906)
- [the compound results in increased abundance of mono-(2-ethylhexyl)phthalate] which results in decreased methylation of ASPRV1 5' UTR (PMID 33872906)
- [the compound results in increased abundance of mono-(2-ethylhexyl)phthalate] which results in decreased methylation of ATG16L1 promoter (PMID 33872906)
- the compound inhibits the reaction [Camptothecin results in increased expression of ATM protein modified form] (PMID 30720231)
- ESR1 promotes the reaction [the compound inhibits the reaction [Camptothecin results in increased expression of ATM protein modified form]] (PMID 30720231)
- [the compound results in increased abundance of mono-(2-ethylhexyl)phthalate] which results in increased methylation of ATP11A gene (PMID 33872906)
- [the compound results in increased abundance of mono-(2-ethylhexyl)phthalate] which results in increased methylation of ATP5G2 gene (PMID 33872906)
- [Colforsin co-treated with the compound] affects the expression of ATP5MF-PTCD1 mRNA (PMID 35892601)
- [the compound results in increased abundance of mono-(2-ethylhexyl)phthalate] which results in decreased methylation of ATP6V1G1 promoter (PMID 33872906)
- 2-chloro-5-nitrobenzanilide inhibits the reaction [the compound results in increased expression of BAX protein] (PMID 31163220)
- the compound inhibits the reaction [Camptothecin results in decreased expression of BCL2 protein] (PMID 36394428)
- [the compound results in increased abundance of mono-(2-ethylhexyl)phthalate] which results in decreased methylation of BCL2L14 promoter (PMID 33872906)
- [the compound co-treated with Camptothecin] results in decreased expression of BECN1 protein (PMID 36394428)
- [the compound results in increased abundance of mono-(2-ethylhexyl)phthalate] which results in decreased methylation of BHLHE22 promoter (PMID 33872906)
- [the compound results in increased abundance of mono-(2-ethylhexyl)phthalate] which results in increased methylation of BHLHE22 gene (PMID 33872906)
- [the compound co-treated with Asian ginseng] results in increased expression of BLNK mRNA (PMID 35818422)
- [the compound co-treated with Asian ginseng] results in increased expression of BMP2 mRNA (PMID 35818422)
- [the compound results in increased abundance of mono-(2-ethylhexyl)phthalate] which results in decreased methylation of BUD31 5' UTR (PMID 33872906)
- [the compound results in increased abundance of mono-(2-ethylhexyl)phthalate] which results in decreased methylation of C2ORF42 promoter (PMID 33872906)
- Asian ginseng inhibits the reaction [the compound results in increased expression of C3 mRNA] (PMID 35818422)
- [the compound co-treated with Asian ginseng] results in increased expression of C3 mRNA (PMID 35818422)
- [Colforsin co-treated with the compound] affects the expression of C4A mRNA (PMID 35892601)
- [the compound co-treated with Asian ginseng] results in decreased expression of C4B mRNA (PMID 35818422)
- [Colforsin co-treated with the compound] affects the expression of C4B_2 mRNA (PMID 35892601)
- [the compound co-treated with diisononyl phthalate co-treated with butylbenzyl phthalate co-treated with lead nitrate co-treated with Mercury] results in decreased expression of C4BPA mRNA (PMID 32949613)
- [the compound co-treated with Asian ginseng] results in decreased expression of C5AR1 mRNA (PMID 35818422)
- [the compound results in increased abundance of mono-(2-ethylhexyl)phthalate] which results in increased methylation of C6ORF118 gene (PMID 33872906)
- [the compound results in increased abundance of mono-(2-ethylhexyl)phthalate] which results in decreased methylation of C6ORF47 promoter (PMID 33872906)
- [the compound co-treated with diisononyl phthalate co-treated with butylbenzyl phthalate co-treated with lead nitrate co-treated with Mercury] results in decreased expression of CA9 mRNA (PMID 32949613)
- [the compound results in increased abundance of mono-(2-ethylhexyl)phthalate] which results in increased methylation of CACNA1C gene (PMID 33872906)
- [the compound results in increased abundance of mono-(2-ethylhexyl)phthalate] which results in increased methylation of CACNA1D gene (PMID 33872906)
- [the compound co-treated with diisononyl phthalate co-treated with butylbenzyl phthalate co-treated with lead nitrate co-treated with Mercury] results in decreased expression of CADM3 mRNA (PMID 32949613)
- [the compound results in increased abundance of mono-(2-ethylhexyl)phthalate] which results in decreased methylation of CALD1 5' UTR (PMID 33872906)
- [the compound results in increased abundance of mono-(2-ethylhexyl)phthalate] which results in increased methylation of CAPN13 gene (PMID 33872906)
- 4-methyl-N1-(3-phenylpropyl)benzene-1,2-diamine inhibits the reaction [the compound results in increased cleavage of CASP1 protein] (PMID 36774801)
- SLC39A5 protein promotes the reaction [the compound results in increased cleavage of CASP1 protein] (PMID 36774801)
- [the compound co-treated with diisononyl phthalate co-treated with butylbenzyl phthalate co-treated with lead nitrate co-treated with Mercury] results in decreased expression of CASP14 mRNA (PMID 32949613)
- the compound inhibits the reaction [Camptothecin results in increased cleavage of CASP3 protein] (PMID 30720231)
- carvacrol inhibits the reaction [the compound results in increased activity of CAT protein] (PMID 35521929)
- Thymol inhibits the reaction [the compound results in increased activity of CAT protein] (PMID 35521929)
- [the compound co-treated with diisononyl phthalate co-treated with butylbenzyl phthalate co-treated with lead nitrate co-treated with Mercury] results in decreased expression of CCL20 mRNA (PMID 32949613)
- [the compound co-treated with Asian ginseng] results in increased expression of CCL25 mRNA (PMID 35818422)
- TSHR protein affects the reaction [the compound results in increased expression of CCNE1 protein] (PMID 30543897)
- KLF7 protein inhibits the reaction [the compound results in increased expression of CCR2 mRNA] (PMID 37734194)
- Asian ginseng inhibits the reaction [the compound results in increased expression of CCR6 mRNA] (PMID 35818422)
- [the compound co-treated with Asian ginseng] results in increased expression of CCR6 mRNA (PMID 35818422)
- Asian ginseng inhibits the reaction [the compound results in decreased expression of CD14 mRNA] (PMID 35818422)
- [the compound co-treated with Asian ginseng] results in decreased expression of CD14 mRNA (PMID 35818422)
- [the compound co-treated with Asian ginseng] results in decreased expression of CD40 mRNA (PMID 35818422)
- [the compound results in increased abundance of mono-(2-ethylhexyl)phthalate] which results in increased methylation of CD70 gene (PMID 33872906)
- [the compound co-treated with Asian ginseng] results in decreased expression of CD96 mRNA (PMID 35818422)
- MIR26A1 promotes the reaction [the compound results in decreased expression of CDH1 protein] (PMID 33229049)
- MIR26A1 promotes the reaction [the compound results in increased expression of CDH2 protein] (PMID 33229049)
- [the compound results in increased abundance of mono-(2-ethylhexyl)phthalate] which results in increased methylation of CDH23 gene (PMID 33872906)
- [Colforsin co-treated with the compound] affects the expression of CDRT4 mRNA (PMID 35892601)
- [the compound results in increased abundance of mono-(2-ethylhexyl)phthalate] which results in increased methylation of CECR1 gene (PMID 33872906)
- CES1 protein results in increased hydrolysis of the compound (PMID 36657734)
- CES2 protein results in increased hydrolysis of the compound (PMID 36657734)
- Cyclic AMP inhibits the reaction [[diethyl phthalate co-treated with the compound co-treated with Dibutyl Phthalate co-treated with diisononyl phthalate co-treated with diisobutyl phthalate co-treated with butylbenzyl phthalate] inhibits the reaction [CGA protein results in increased expression of PGR mRNA]] (PMID 37552060)
- the compound inhibits the reaction [CGA protein results in increased secretion of Dinoprostone] (PMID 25016925)
- the compound inhibits the reaction [CGA protein results in increased secretion of Progesterone] (PMID 25016925)
- [diethyl phthalate co-treated with the compound co-treated with Dibutyl Phthalate co-treated with diisononyl phthalate co-treated with diisobutyl phthalate co-treated with butylbenzyl phthalate] affects the reaction [CGA protein results in increased expression of CXCR4 mRNA] (PMID 37552060)
- [diethyl phthalate co-treated with the compound co-treated with Dibutyl Phthalate co-treated with diisononyl phthalate co-treated with diisobutyl phthalate co-treated with butylbenzyl phthalate] affects the reaction [CGA protein results in increased expression of CYP11A1 mRNA] (PMID 37552060)
- [diethyl phthalate co-treated with the compound co-treated with Dibutyl Phthalate co-treated with diisononyl phthalate co-treated with diisobutyl phthalate co-treated with butylbenzyl phthalate] affects the reaction [CGA protein results in increased expression of HSD3B2 mRNA] (PMID 37552060)
- [diethyl phthalate co-treated with the compound co-treated with Dibutyl Phthalate co-treated with diisononyl phthalate co-treated with diisobutyl phthalate co-treated with butylbenzyl phthalate] affects the reaction [CGA protein results in increased expression of PTX3 mRNA] (PMID 37552060)
- [diethyl phthalate co-treated with the compound co-treated with Dibutyl Phthalate co-treated with diisononyl phthalate co-treated with diisobutyl phthalate co-treated with butylbenzyl phthalate] inhibits the reaction [CGA protein results in increased expression of PGR mRNA] (PMID 37552060)
- [diethyl phthalate co-treated with the compound co-treated with Dibutyl Phthalate co-treated with diisononyl phthalate co-treated with diisobutyl phthalate co-treated with butylbenzyl phthalate] inhibits the reaction [CGA protein results in increased expression of RGS2 mRNA] (PMID 37552060)
- [diethyl phthalate co-treated with the compound co-treated with Dibutyl Phthalate co-treated with diisononyl phthalate co-treated with diisobutyl phthalate co-treated with butylbenzyl phthalate] inhibits the reaction [CGA protein results in increased expression of STAR mRNA] (PMID 37552060)
- the compound inhibits the reaction [Camptothecin results in increased expression of CHEK1 protein modified form] (PMID 30720231)
- the compound inhibits the reaction [Camptothecin results in increased expression of CHEK2 protein modified form] (PMID 30720231)
- Asian ginseng inhibits the reaction [the compound results in decreased expression of CHI3L1 mRNA] (PMID 35818422)
- [the compound results in increased abundance of mono-(2-ethylhexyl)phthalate] which results in decreased methylation of CKAP5 5' UTR (PMID 33872906)
- [Colforsin co-treated with the compound] affects the expression of CKMT1A mRNA (PMID 35892601)
- [the compound results in increased abundance of mono-(2-ethylhexyl)phthalate] which results in increased methylation of CLCN7 gene (PMID 33872906)
- [the compound co-treated with Asian ginseng] results in decreased expression of CLEC7A mRNA (PMID 35818422)
- [the compound results in increased abundance of mono-(2-ethylhexyl)phthalate] which results in decreased methylation of CLIC1 promoter (PMID 33872906)
- [the compound results in increased abundance of mono-(2-ethylhexyl)phthalate] which results in increased methylation of CLIC5 gene (PMID 33872906)
- [the compound co-treated with Asian ginseng] results in decreased expression of CMKLR1 mRNA (PMID 35818422)
- [the compound results in increased abundance of mono-(2-ethylhexyl)phthalate] which results in increased methylation of COG2 gene (PMID 33872906)
- [the compound co-treated with diisononyl phthalate co-treated with butylbenzyl phthalate co-treated with lead nitrate co-treated with Mercury] results in decreased expression of CPS1 mRNA (PMID 32949613)
- [the compound co-treated with Asian ginseng] results in decreased expression of CRH mRNA (PMID 35818422)
- [the compound co-treated with diisononyl phthalate co-treated with butylbenzyl phthalate co-treated with lead nitrate co-treated with Mercury] results in decreased expression of CRP mRNA (PMID 32949613)
- [the compound co-treated with Asian ginseng] results in decreased expression of CSF1R mRNA (PMID 35818422)
- [the compound results in increased abundance of mono-(2-ethylhexyl)phthalate] which results in increased methylation of CSNK1G3 gene (PMID 33872906)
- [the compound results in increased abundance of mono-(2-ethylhexyl)phthalate] which results in increased methylation of CTBP1 gene (PMID 33872906)
- KLF7 protein inhibits the reaction [the compound results in increased expression of CTNNB1 mRNA] (PMID 37734194)
- KLF7 protein inhibits the reaction [the compound results in increased expression of CTNNB1 protein] (PMID 37734194)
- TFEB protein inhibits the reaction [the compound results in decreased activity of CTSD protein] (PMID 38488668)
- [the compound co-treated with diisononyl phthalate co-treated with butylbenzyl phthalate co-treated with lead nitrate co-treated with Mercury] results in decreased expression of CXCL13 mRNA (PMID 32949613)
- [the compound co-treated with Asian ginseng] results in increased expression of CXCL3 mRNA (PMID 35818422)
- Asian ginseng inhibits the reaction [the compound results in increased expression of CXCL5 mRNA] (PMID 35818422)
- CYBA protein affects the reaction [the compound inhibits the reaction [lipopolysaccharide, Escherichia coli O111 B4 results in increased expression of IL12B protein]] (PMID 28673093)
- CYP1A1 protein affects the susceptibility to the compound (PMID 8242868)
- the compound results in increased expression of and results in increased activity of CYP1B1 protein (PMID 16040568)
- [the compound co-treated with diisononyl phthalate co-treated with butylbenzyl phthalate co-treated with lead nitrate co-treated with Mercury] results in increased expression of CYP2A6 mRNA (PMID 32949613)
- [PPARA protein affects the susceptibility to the compound] which results in increased expression of CYP2B10 mRNA (PMID 22792086)
- [the compound results in increased expression of CYP2C8] which results in increased metabolism of and results in decreased activity of Doxorubicin (PMID 34801851)
- [the compound results in increased expression of CYP2D6] which results in increased metabolism of and results in decreased activity of Doxorubicin (PMID 34801851)
- [Dexamethasone co-treated with the compound] results in increased activity of CYP3A4 protein (PMID 18332045)
- [Dexamethasone co-treated with the compound] results in increased expression of CYP3A4 protein (PMID 18332045)
- the compound promotes the reaction [[NCOA1 protein binds to NR1I2 protein] which results in increased expression of CYP3A4 mRNA] (PMID 11581012)
- the compound promotes the reaction [NR1I2 protein results in increased expression of CYP3A4] (PMID 36893891)
- [the compound results in increased expression of CYP3A4] which results in increased metabolism of and results in decreased activity of Doxorubicin (PMID 34801851)
- Asian ginseng inhibits the reaction [the compound results in decreased expression of CYP4F11 mRNA] (PMID 35818422)
- [the compound co-treated with Asian ginseng] results in increased expression of CYP4F11 mRNA (PMID 35818422)
- [the compound results in increased abundance of mono-(2-ethylhexyl)phthalate] which results in increased methylation of DAB2IP gene (PMID 33872906)
- [the compound results in increased abundance of mono-(2-ethylhexyl)phthalate] which results in increased methylation of DACT2 gene (PMID 33872906)
- [the compound results in increased abundance of mono-(2-ethylhexyl)phthalate] which results in increased methylation of DAXX gene (PMID 33872906)
- [the compound results in increased abundance of mono-(2-ethylhexyl)phthalate] which results in decreased methylation of DBN1 promoter (PMID 33872906)
- [the compound results in increased abundance of mono-(2-ethylhexyl)phthalate] which results in decreased methylation of DDRGK1 promoter (PMID 33872906)
- [the compound co-treated with diisononyl phthalate co-treated with butylbenzyl phthalate co-treated with lead nitrate co-treated with Mercury] results in decreased expression of DKK1 mRNA (PMID 32949613)
- [the compound results in increased abundance of 2-ethyl-5-carboxypentyl phthalate] which results in increased expression of DLL4 protein (PMID 38042133)
- [the compound results in increased abundance of mono-(2-ethylhexyl)phthalate] which results in increased methylation of DORIP1 gene (PMID 33872906)
- [the compound co-treated with diisononyl phthalate co-treated with butylbenzyl phthalate co-treated with lead nitrate co-treated with Mercury] results in decreased expression of DPT mRNA (PMID 32949613)
- [the compound results in increased abundance of mono-(2-ethylhexyl)phthalate] which results in increased methylation of DPYSL2 gene (PMID 33872906)
- [the compound results in increased abundance of mono-(2-ethylhexyl)phthalate] which results in decreased methylation of DRG1 promoter (PMID 33872906)
- [the compound results in increased abundance of mono-(2-ethylhexyl)phthalate] which results in increased methylation of DSE gene (PMID 33872906)
- DUOX2 protein affects the reaction [the compound inhibits the reaction [lipopolysaccharide, Escherichia coli O111 B4 results in increased expression of IL12B protein]] (PMID 28673093)
- [diisononyl phthalate co-treated with the compound] promotes the reaction [Dexamethasone results in increased expression of DUSP1 mRNA] (PMID 32998617)
- [the compound results in increased abundance of mono-(2-ethylhexyl)phthalate] which results in decreased methylation of DUSP10 5' UTR (PMID 33872906)
- [the compound results in increased abundance of mono-(2-ethylhexyl)phthalate] which results in increased methylation of DUSP4 gene (PMID 33872906)
- [the compound results in increased abundance of mono-(2-ethylhexyl)phthalate] which results in increased methylation of E2F7 gene (PMID 33872906)
- [the compound results in increased abundance of mono-(2-ethylhexyl)phthalate] which results in increased methylation of EFNA3 gene (PMID 33872906)
- [the compound results in increased abundance of mono-(2-ethylhexyl)phthalate] which results in increased methylation of EGFLAM gene (PMID 33872906)
- [PPARA protein affects the susceptibility to the compound] which results in increased expression of EHHADH protein (PMID 22792086)
- [Colforsin co-treated with the compound] affects the expression of EIF3CL mRNA (PMID 35892601)
- [the compound results in increased abundance of mono-(2-ethylhexyl)phthalate] which results in decreased methylation of EIF4A1 promoter (PMID 33872906)
- [the compound results in increased abundance of mono-(2-ethylhexyl)phthalate] which results in decreased methylation of ELFN2 gene (PMID 33872906)
- [the compound results in increased abundance of mono-(2-ethylhexyl)phthalate] which results in decreased methylation of EMC6 5' UTR (PMID 33872906)
- [the compound results in increased abundance of mono-(2-ethylhexyl)phthalate] which results in decreased methylation of ENO1 5' UTR (PMID 33872906)
- [the compound results in increased abundance of mono-(2-ethylhexyl)phthalate] which results in decreased methylation of EPHB6 5' UTR (PMID 33872906)
- [the compound results in increased abundance of mono-(2-ethylhexyl)phthalate] which results in decreased methylation of EPHX3 promoter (PMID 33872906)
- [the compound results in increased abundance of mono-(2-ethylhexyl)phthalate] which results in increased methylation of EPRS gene (PMID 33872906)
- [the compound results in increased abundance of mono-(2-ethylhexyl)phthalate] which results in decreased methylation of ERICH1 promoter (PMID 33872906)
- [Colforsin co-treated with the compound] affects the expression of ERV3-1-ZNF117 mRNA (PMID 35892601)
- the compound binds to and results in decreased activity of ESR1 protein (PMID 27633901)
- the compound binds to and results in increased activity of ESR1 protein (PMID 15840436, 27633901, 29162470)
- the compound inhibits the reaction [Estradiol binds to ESR1 protein] (PMID 20382090)
- the compound inhibits the reaction [Estradiol results in increased activity of ESR1 protein] (PMID 28571686)
- the compound inhibits the reaction [Vincristine results in decreased expression of ESR1 mRNA] (PMID 35263089)
- the compound inhibits the reaction [Vincristine results in decreased expression of ESR1 protein] (PMID 35263089)
- [the compound results in increased abundance of 2-ethyl-5-carboxypentyl phthalate] which results in decreased expression of ESR1 protein (PMID 38042133)
- [the compound results in increased abundance of mono(2-ethyl-5-oxohexyl)phthalate] which results in increased expression of ESR1 protein (PMID 38042133)
- ESR1 promotes the reaction [the compound inhibits the reaction [Camptothecin results in increased expression of H2AX protein modified form]] (PMID 30720231)
- [Oxygen deficiency co-treated with the compound] results in decreased expression of ESR1 protein (PMID 30851587)
- Oxygen deficiency promotes the reaction [the compound results in decreased expression of ESR1 mRNA] (PMID 30851587)
- Tamoxifen inhibits the reaction [the compound binds to and results in increased activity of ESR1 protein] (PMID 15840436)
- the compound binds to and results in decreased activity of ESR2 protein (PMID 15840436, 27633901)
- the compound binds to and results in increased activity of ESR2 protein (PMID 27633901)
- the compound inhibits the reaction [Estradiol results in increased activity of ESR2 protein] (PMID 28571686)
- the compound inhibits the reaction [Vincristine results in decreased expression of ESR2 mRNA] (PMID 35263089)
- the compound inhibits the reaction [Vincristine results in decreased expression of ESR2 protein] (PMID 35263089)
- [the compound results in increased abundance of mono-(2-ethylhexyl)phthalate] which results in decreased methylation of EWSR1 promoter (PMID 33872906)
- [the compound results in increased abundance of mono-(2-ethylhexyl)phthalate] which results in decreased methylation of EXT2 promoter (PMID 33872906)
- Asian ginseng inhibits the reaction [the compound results in decreased expression of F2 mRNA] (PMID 35818422)
- [the compound co-treated with Asian ginseng] results in increased expression of F2 mRNA (PMID 35818422)
- the compound inhibits the reaction [Oleic Acid results in decreased expression of FABP1 mRNA] (PMID 38092172)
- the compound promotes the reaction [[Dexamethasone co-treated with 1-Methyl-3-isobutylxanthine co-treated with INS protein] results in increased expression of FABP4 mRNA] (PMID 34864131)
- [the compound results in increased abundance of mono-(2-ethylhexyl)phthalate] which results in increased methylation of FBXO32 gene (PMID 33872906)
- [the compound results in increased abundance of mono-(2-ethylhexyl)phthalate] which results in increased methylation of FCGRT gene (PMID 33872906)
- [the compound results in increased abundance of mono-(2-ethylhexyl)phthalate] which results in increased methylation of FCHO1 gene (PMID 33872906)
- [the compound results in increased abundance of mono-(2-ethylhexyl)phthalate] which results in decreased methylation of FEM1A promoter (PMID 33872906)
- [the compound co-treated with Asian ginseng] results in decreased expression of FFAR2 mRNA (PMID 35818422)
- [the compound results in increased abundance of mono-(2-ethylhexyl)phthalate] which results in increased methylation of FGF9 3' UTR (PMID 33872906)
- [FLG gene polymorphism affects the susceptibility to the compound] which affects the abundance of 2-ethyl-5-carboxypentyl phthalate (PMID 24380925)
- [FLG gene polymorphism affects the susceptibility to the compound] which affects the abundance of mono(2-ethyl-5-hydroxyhexyl) phthalate (PMID 24380925)

Compound: Diethylhexyl Phthalate (MeSH D004051)
